Organism: Zymomonas mobilis subsp. mobilis (strain ATCC 31821 / ZM4 / CP4)

Sub-pathway: O-acetyl-L-homoserine from L-homoserine
Step 1 of 1: Homoserine O-acetyltransferase, gene metXA (ZMO0225), UniProt Q5NR05, EC 2.3.1.31
  L-homoserine + acetyl-CoA = O-acetyl-L-homoserine + CoA [RHEA:13701]
  Location: Cytoplasm
  Function: Transfers an acetyl group from acetyl-CoA to L-homoserine, forming acetyl-L-homoserine.
  Evidence for the pathway: by sequence model

Pathway: L-methionine biosynthesis via de novo pathway (amino-acid biosynthesis) in Zymomonas mobilis subsp. mobilis (strain ATCC 31821 / ZM4 / CP4).
